Neomycin (part 2 of 2)
Mus musculus, Comparative Toxicogenomics Database, MeSH D009355

- Plant Oils inhibits the reaction [Neomycin results in decreased expression of PSPH mRNA] (PMID 30626089)
- [Neomycin co-treated with Metronidazole co-treated with Ampicillin co-treated with Vancomycin] inhibits the reaction [Methamphetamine results in increased expression of RELA mRNA] (PMID 35390362)
- [Neomycin co-treated with Metronidazole co-treated with Ampicillin co-treated with Vancomycin] inhibits the reaction [Methamphetamine results in increased expression of RELA protein] (PMID 35390362)
- [Vancomycin co-treated with Metronidazole co-treated with Ampicillin co-treated with Neomycin] inhibits the reaction [bisphenol A results in increased expression of SCD1 protein] (PMID 37211107)
- [Cephalothin co-treated with Neomycin] results in increased expression of SLC10A1 mRNA (PMID 24657338)
- [Vancomycin co-treated with Neomycin co-treated with Ampicillin co-treated with Metronidazole co-treated with Amphotericin B] results in increased expression of SLC22A7 mRNA (PMID 36464106)
- [Cephalothin co-treated with Neomycin] results in decreased expression of SLC51B mRNA (PMID 24657338)
- [Cephalothin co-treated with Neomycin] results in increased expression of SLCO1B2 mRNA (PMID 24657338)
- [Vancomycin co-treated with Neomycin co-treated with Ampicillin co-treated with Metronidazole co-treated with Amphotericin B] results in increased expression of SQLE mRNA (PMID 36464106)
- [Vancomycin co-treated with Neomycin co-treated with Metronidazole] promotes the reaction [Zinc Oxide analog results in increased expression of SQSTM1 protein] (PMID 36535435)
- [Sodium Selenite results in increased abundance of Selenium] inhibits the reaction [[Vancomycin co-treated with Neomycin co-treated with Ampicillin co-treated with Metronidazole co-treated with Amphotericin B] results in increased expression of SREBF1 mRNA] (PMID 36464106)
- [Vancomycin co-treated with Metronidazole co-treated with Ampicillin co-treated with Neomycin] inhibits the reaction [bisphenol A results in increased expression of SREBF1 protein] (PMID 37211107)
- [Vancomycin co-treated with Neomycin co-treated with Ampicillin co-treated with Metronidazole co-treated with Amphotericin B] results in increased expression of SREBF1 mRNA (PMID 36464106)
- [Vancomycin co-treated with Neomycin co-treated with Ampicillin co-treated with Metronidazole co-treated with Amphotericin B] results in increased expression of SREBF2 mRNA (PMID 36464106)
- [Vancomycin co-treated with Neomycin co-treated with Metronidazole] promotes the reaction [Zinc Oxide results in increased expression of SST mRNA] (PMID 36535435)
- [Vancomycin co-treated with Neomycin co-treated with Metronidazole] results in increased expression of SST mRNA (PMID 36535435)
- [Vancomycin co-treated with Neomycin co-treated with Metronidazole] promotes the reaction [Zinc Oxide results in increased expression of SSTR2 mRNA] (PMID 36535435)
- Plant Oils inhibits the reaction [Neomycin results in increased expression of TGFB2 mRNA] (PMID 30626089)
- [Neomycin co-treated with Metronidazole co-treated with Ampicillin co-treated with Vancomycin] inhibits the reaction [Methamphetamine results in decreased expression of TJP1 mRNA] (PMID 35390362)
- [Neomycin co-treated with Metronidazole co-treated with Ampicillin co-treated with Vancomycin] inhibits the reaction [Methamphetamine results in decreased expression of TJP1 protein] (PMID 35390362)
- [Neomycin co-treated with Metronidazole co-treated with Ampicillin co-treated with Vancomycin] inhibits the reaction [Methamphetamine results in increased expression of TLR4 mRNA] (PMID 35390362)
- [Neomycin co-treated with Metronidazole co-treated with Ampicillin co-treated with Vancomycin] inhibits the reaction [Methamphetamine results in increased expression of TLR4 protein] (PMID 35390362)
- TLR4 gene mutant form results in decreased susceptibility to [Neomycin co-treated with Metronidazole co-treated with Ampicillin co-treated with Vancomycin] (PMID 35390362)
- [Ampicillin co-treated with Vancomycin co-treated with Neomycin co-treated with Metronidazole] inhibits the reaction [Dextran Sulfate results in increased expression of TNF protein] (PMID 31442584)
- [Ampicillin co-treated with Vancomycin co-treated with Neomycin co-treated with Metronidazole] results in decreased expression of TNF protein (PMID 31442584)
- Dextran Sulfate inhibits the reaction [[Ampicillin co-treated with Vancomycin co-treated with Neomycin co-treated with Metronidazole] results in decreased expression of TNF protein] (PMID 31442584)
- [Neomycin co-treated with Metronidazole co-treated with Ampicillin co-treated with Vancomycin] inhibits the reaction [Methamphetamine results in increased expression of and results in increased secretion of TNF protein] (PMID 35390362)
- [Neomycin co-treated with Metronidazole co-treated with Ampicillin co-treated with Vancomycin] inhibits the reaction [Methamphetamine results in increased expression of TNF mRNA] (PMID 35390362)
- [Vancomycin co-treated with Neomycin co-treated with Cilastatin, Imipenem Drug Combination] inhibits the reaction [Doxorubicin results in increased expression of TNF protein] (PMID 32068018)
- [Vancomycin co-treated with Neomycin co-treated with Cilastatin, Imipenem Drug Combination] inhibits the reaction [Nanotubes, Carbon promotes the reaction [Doxorubicin results in increased expression of TNF protein]] (PMID 32068018)
- [Neomycin co-treated with Metronidazole co-treated with Ampicillin co-treated with Vancomycin] inhibits the reaction [Methamphetamine results in increased expression of TRAF6 mRNA] (PMID 35390362)
- [Neomycin co-treated with Metronidazole co-treated with Ampicillin co-treated with Vancomycin] inhibits the reaction [Methamphetamine results in increased expression of TRAF6 protein] (PMID 35390362)
- [Vancomycin co-treated with Neomycin co-treated with Metronidazole] promotes the reaction [Zinc Oxide analog results in increased expression of TXN1 protein] (PMID 36535435)
- [Cephalothin co-treated with Neomycin] results in increased expression of VDR mRNA (PMID 24657338)

Effects on cell and tissue processes:
- [Sodium Selenite results in increased abundance of Selenium] inhibits the reaction [[Vancomycin co-treated with Neomycin co-treated with Ampicillin co-treated with Metronidazole co-treated with Amphotericin B] results in increased alkaline phosphatase activity], in Plasma (PMID 36464106)
- [Vancomycin co-treated with Neomycin co-treated with Ampicillin co-treated with Metronidazole co-treated with Amphotericin B] results in increased alkaline phosphatase activity, in Plasma (PMID 36464106)
- BIX 01294 inhibits the reaction [Neomycin results in increased apoptotic process], in Organ of Corti, Hair Cells, Auditory (PMID 23429292)
- [Metronidazole co-treated with Ampicillin co-treated with Neomycin] inhibits the reaction [bisphenol S results in increased apoptotic process], in Colon (PMID 38908815)
- Neomycin results in increased apoptotic process, in Organ of Corti, Hair Cells, Auditory (PMID 23429292)
- Neomycin results in increased apoptotic process, in Organ of Corti, Cell Line, Transformed (PMID 39667535)
- NOL3 protein affects the reaction [Neomycin results in increased apoptotic process], in Organ of Corti, Cell Line, Transformed (PMID 39667535)
- UNC 0638 inhibits the reaction [Neomycin results in increased apoptotic process], in Organ of Corti, Hair Cells, Auditory (PMID 23429292)
- [Metronidazole co-treated with Ampicillin co-treated with Neomycin] inhibits the reaction [[bisphenol S affects arachidonic acid metabolic process] which results in increased abundance of Arachidonic Acid], in Colon (PMID 38908815)
- [Neomycin co-treated with Ampicillin co-treated with Vancomycin co-treated with Metronidazole] inhibits the reaction [[Cadmium affects bile acid metabolic process] which results in increased abundance of Bile Acids and Salts], in Serum (PMID 35934034)
- [Neomycin co-treated with Ampicillin co-treated with Vancomycin co-treated with Metronidazole] inhibits the reaction [[Cadmium affects bile acid metabolic process] which results in increased abundance of Bile Acids and Salts], in Liver (PMID 35934034)
- [Sodium Selenite results in increased abundance of Selenium] inhibits the reaction [[Vancomycin co-treated with Neomycin co-treated with Ampicillin co-treated with Metronidazole co-treated with Amphotericin B] affects bile acid metabolic process], in Plasma (PMID 36464106)
- [Vancomycin co-treated with Neomycin co-treated with Ampicillin co-treated with Metronidazole co-treated with Amphotericin B] affects bile acid metabolic process, in Plasma (PMID 36464106)
- [Vancomycin co-treated with Neomycin co-treated with Cilastatin, Imipenem Drug Combination] inhibits the reaction [Doxorubicin results in increased biological process involved in symbiotic interaction], in Intestines (PMID 32068018)
- [Vancomycin co-treated with Neomycin co-treated with Cilastatin, Imipenem Drug Combination] inhibits the reaction [[Doxorubicin results in increased biological process involved in symbiotic interaction] which results in increased abundance of Lipopolysaccharides], in Feces (PMID 32068018)
- [Vancomycin co-treated with Neomycin co-treated with Cilastatin, Imipenem Drug Combination] inhibits the reaction [[Doxorubicin results in increased biological process involved in symbiotic interaction] which results in increased abundance of Lipopolysaccharides], in Serum (PMID 32068018)
- [Vancomycin co-treated with Neomycin co-treated with Cilastatin, Imipenem Drug Combination] inhibits the reaction [Nanotubes, Carbon promotes the reaction [Doxorubicin results in increased biological process involved in symbiotic interaction]], in Intestines (PMID 32068018)
- [Vancomycin co-treated with Neomycin co-treated with Cilastatin, Imipenem Drug Combination] inhibits the reaction [Nanotubes, Carbon promotes the reaction [[Doxorubicin results in increased biological process involved in symbiotic interaction] which results in increased abundance of Lipopolysaccharides]], in Feces (PMID 32068018)
- [Vancomycin co-treated with Neomycin co-treated with Cilastatin, Imipenem Drug Combination] inhibits the reaction [Nanotubes, Carbon promotes the reaction [[Doxorubicin results in increased biological process involved in symbiotic interaction] which results in increased abundance of Lipopolysaccharides]], in Serum (PMID 32068018)
- [Ampicillin co-treated with Vancomycin co-treated with Metronidazole co-treated with Neomycin co-treated with Amphotericin B] affects cadmium ion homeostasis, in Liver (PMID 32033263)
- [Neomycin co-treated with Ampicillin co-treated with Vancomycin co-treated with Metronidazole] inhibits the reaction [Cadmium results in increased cell population proliferation], in Bile Ducts (PMID 35934034)
- Neomycin results in decreased cellular metabolic process, in Organ of Corti, Cell Line, Transformed (PMID 39667535)
- NOL3 protein affects the reaction [Neomycin results in decreased cellular metabolic process], in Organ of Corti, Cell Line, Transformed (PMID 39667535)
- [Sodium Selenite results in increased abundance of Selenium] inhibits the reaction [[[Vancomycin co-treated with Neomycin co-treated with Ampicillin co-treated with Metronidazole co-treated with Amphotericin B] affects cholesterol metabolic process] which results in increased abundance of Cholesterol], in Hepatocytes (PMID 36464106)
- [Vancomycin co-treated with Neomycin co-treated with Ampicillin co-treated with Metronidazole co-treated with Amphotericin B] affects cholesterol metabolic process, in Hepatocytes (PMID 36464106)
- [[Vancomycin co-treated with Neomycin co-treated with Ampicillin co-treated with Metronidazole co-treated with Amphotericin B] affects cholesterol metabolic process] which results in increased abundance of Cholesterol, in Hepatocytes (PMID 36464106)
- [Neomycin co-treated with Metronidazole co-treated with Ampicillin co-treated with Vancomycin] inhibits the reaction [[Methamphetamine results in decreased intestinal epithelial structure maintenance] which results in decreased establishment of endothelial intestinal barrier], in Colon, Intestinal Mucosa (PMID 35390362)
- [Neomycin co-treated with Metronidazole co-treated with Ampicillin co-treated with Vancomycin] inhibits the reaction [[[Methamphetamine results in decreased intestinal epithelial structure maintenance] which results in decreased establishment of endothelial intestinal barrier] which results in increased secretion of Lipopolysaccharides], in Colon, Intestinal Mucosa (PMID 35390362)
- Neomycin results in increased histone H3-K9 dimethylation, in Organ of Corti, Hair Cells, Auditory (PMID 23429292)
- [Neomycin co-treated with Metronidazole co-treated with Ampicillin co-treated with Vancomycin] inhibits the reaction [Methamphetamine results in decreased homeostasis of number of cells], in Colon, Goblet Cells (PMID 35390362)
- [Neomycin co-treated with Metronidazole co-treated with Ampicillin co-treated with Vancomycin] promotes the reaction [TLR4 gene mutant form inhibits the reaction [Methamphetamine results in decreased homeostasis of number of cells]], in Colon, Goblet Cells (PMID 35390362)
- [Neomycin co-treated with Metronidazole co-treated with Ampicillin co-treated with Vancomycin] inhibits the reaction [Methamphetamine results in increased host-mediated regulation of intestinal microbiota composition], in Feces (PMID 35390362)
- [Neomycin co-treated with Metronidazole co-treated with Ampicillin co-treated with Vancomycin] results in increased host-mediated regulation of intestinal microbiota composition, in Feces (PMID 35390362)
- [Ampicillin co-treated with Vancomycin co-treated with Metronidazole co-treated with Neomycin co-treated with Amphotericin B] inhibits the reaction [[Cadmium results in decreased intestinal epithelial structure maintenance] which results in increased transport of fluorescein isothiocyanate dextran], in Intestines (PMID 32033263)
- [Neomycin co-treated with Metronidazole co-treated with Ampicillin co-treated with Vancomycin] inhibits the reaction [Methamphetamine results in decreased intestinal epithelial structure maintenance], in Colon, Intestinal Mucosa (PMID 35390362)
- [Vancomycin co-treated with Neomycin co-treated with Metronidazole] inhibits the reaction [elemicin results in increased L-aspartate:2-oxoglutarate aminotransferase activity], in Serum (PMID 34979169)
- [Vancomycin co-treated with Neomycin co-treated with Cilastatin, Imipenem Drug Combination] inhibits the reaction [Doxorubicin results in increased macrophage activation involved in immune response], in Macrophages (PMID 32068018)
- [Vancomycin co-treated with Neomycin co-treated with Cilastatin, Imipenem Drug Combination] inhibits the reaction [Nanotubes, Carbon promotes the reaction [Doxorubicin results in increased macrophage activation involved in immune response]], in Macrophages (PMID 32068018)
- [Metronidazole co-treated with Ampicillin co-treated with Neomycin] inhibits the reaction [bisphenol S results in increased macrophage migration], in Colon (PMID 38908815)
- [Vancomycin co-treated with Neomycin co-treated with Ampicillin co-treated with Metronidazole] results in decreased negative regulation of meiotic cell cycle, in Epididymis (PMID 39121937)
- [Neomycin co-treated with Metronidazole co-treated with Ampicillin co-treated with Vancomycin] inhibits the reaction [Methamphetamine results in increased negative regulation of mucus secretion], in Colon, Intestinal Mucosa (PMID 35390362)
- [Vancomycin co-treated with Neomycin co-treated with Cilastatin, Imipenem Drug Combination] inhibits the reaction [Doxorubicin results in increased positive regulation of apoptotic process], in Myocytes, Cardiac (PMID 32068018)
- [Vancomycin co-treated with Neomycin co-treated with Cilastatin, Imipenem Drug Combination] inhibits the reaction [Nanotubes, Carbon promotes the reaction [Doxorubicin results in increased positive regulation of apoptotic process]], in Myocytes, Cardiac (PMID 32068018)
- Neomycin results in increased positive regulation of cell death, in Organ of Corti, Hair Cells, Auditory, Cell Line (PMID 30626089)
- Plant Oils inhibits the reaction [Neomycin results in increased positive regulation of cell death], in Organ of Corti, Hair Cells, Auditory, Cell Line (PMID 30626089)
- Neomycin results in increased positive regulation of neuron apoptotic process, in Cochlea, Hair Cells, Auditory (PMID 29292089)
- peoniflorin inhibits the reaction [Neomycin results in increased positive regulation of neuron apoptotic process], in Cochlea, Hair Cells, Auditory (PMID 29292089)
- Neomycin results in increased positive regulation of reactive oxygen species biosynthetic process, in Cochlea, Hair Cells, Auditory (PMID 29292089)
- peoniflorin inhibits the reaction [Neomycin results in increased positive regulation of reactive oxygen species biosynthetic process], in Cochlea, Hair Cells, Auditory (PMID 29292089)
- [Ampicillin co-treated with Vancomycin co-treated with Neomycin co-treated with Metronidazole] inhibits the reaction [[Dextran Sulfate results in increased prostaglandin biosynthetic process] which results in increased abundance of Dinoprostone], in Colon (PMID 31442584)
- [Ampicillin co-treated with Vancomycin co-treated with Neomycin co-treated with Metronidazole] results in decreased prostaglandin biosynthetic process, in Colon (PMID 31442584)
- [[Ampicillin co-treated with Vancomycin co-treated with Neomycin co-treated with Metronidazole] results in decreased prostaglandin biosynthetic process] which results in decreased abundance of Dinoprostone, in Colon (PMID 31442584)
- [Vancomycin co-treated with Metronidazole co-treated with Ampicillin co-treated with Neomycin] inhibits the reaction [bisphenol A results in increased regulation of triglyceride metabolic process], in Liver (PMID 37211107)
- [Vancomycin co-treated with Neomycin co-treated with Ampicillin co-treated with Metronidazole] results in decreased spermatogenesis, in Epididymis (PMID 39121937)
- [Metronidazole co-treated with Ampicillin co-treated with Neomycin] inhibits the reaction [[bisphenol S affects terpene metabolic process] which results in decreased abundance of madecassic acid], in Colon (PMID 38908815)
- [Vancomycin co-treated with Neomycin co-treated with Metronidazole] inhibits the reaction [[elemicin affects triglyceride metabolic process] which results in increased abundance of Triglycerides], in Serum (PMID 34979169)
